Network: Mutation-caused aberrant SOD1 to ATF6-mediated transcription
KEGG network element N01147, Homo sapiens
Type: Variant

Definition:
SOD1* -| BIP -| ATF6 => DDIT3

Steps:
Step 1: SOD1* inhibits BIP (HSPA5).
Step 2: BIP inhibits ATF6.
Step 3: ATF6 induces expression of DDIT3.

Variants:
  6647v1 (SOD1*)  SOD1 mutation

Genes:
  SOD1; superoxide dismutase 1 (GeneID 6647)
  HSPA5; heat shock protein family A (Hsp70) member 5 (GeneID 3309)
  ATF6; activating transcription factor 6 (GeneID 22926)
  DDIT3; DNA damage inducible transcript 3 (GeneID 1649)

Network maps:
  Unfolded protein response (nt06534)
  Amyotrophic lateral sclerosis (nt06464)
  Pathways of neurodegeneration (nt06466)

Pathways:
  Amyotrophic lateral sclerosis (hsa05014)

Diseases:
  Amyotrophic lateral sclerosis (ALS) (H00058)

References:
  Kikuchi H et al. Spinal cord endoplasmic reticulum stress associated with a microsomal accumulation of mutant superoxide dismutase-1 in an ALS model. Proc Natl Acad Sci U S A 103:6025-30 (2006) doi:10.1073/pnas.0509227103
  Walker AK and Atkin JD. Stress signaling from the endoplasmic reticulum: A central player in the pathogenesis of amyotrophic lateral sclerosis. IUBMB Life 63:754-63 (2011) doi:10.1002/iub.520
  Turner BJ and Atkin JD. ER stress and UPR in familial amyotrophic lateral sclerosis. Curr Mol Med 6:79-86 (2006) doi:10.2174/156652406775574550
  Doyle KM et al. Unfolded proteins and endoplasmic reticulum stress in neurodegenerative disorders. J Cell Mol Med 15:2025-39 (2011) doi:10.1111/j.1582-4934.2011.01374.x
